Meropenem Action Pathway (PW126768)

Organism: Escherichia coli (strain K12)
Category: Drug Action

Proteins
D-alanyl-D-alanine carboxypeptidase dacB (dacB, P24228)

Compounds and other labels in the diagram
D-Alanine; D-Aspartic acid; Meropenem; Penicillin; Peptide

Description
Meropenem is a carbapenem antibiotic used to treat a wide variety of infections in the body. Meropenem is a broad-spectrum carbapenem antibiotic. It is active against Gram-positive and Gram-negative bacteria. Meropenem exerts its action by penetrating bacterial cells readily and interfering with the synthesis of vital cell wall components, which leads to cell death. For use as single agent therapy for the treatment of the following infections when caused by susceptible isolates of the designated microorganisms: complicated skin and skin structure infections due to Staphylococcus aureus (b-lactamase and non-b-lactamase producing, methicillin-susceptible isolates only), Streptococcus pyogenes, Streptococcus agalactiae, viridans group streptococci, Enterococcus faecalis (excluding vancomycin-resistant isolates), Pseudomonas aeruginosa, Escherichia coli, Proteus mirabilis, Bacteroides fragilis and Peptostreptococcus species; complicated appendicitis and peritonitis caused by viridans group streptococci, Escherichia coli, Klebsiella pneumoniae, Pseudomonas aeruginosa, Bacteroides fragilis, B. thetaiotaomicron, and Peptostreptococcus species.Also for use in the treatment of bacterial meningitis caused by Streptococcus pneumoniae, Haemophilus influenzae (b-lactamase and non-b-lactamase-producing isolates), and Neisseria meningitidis. Its strongest affinities are toward PBPs 2, 3 and 4 of Escherichia coli and Pseudomonas aeruginosa; and PBPs 1, 2 and 4 of Staphylococcus aureus. Penicillin binding proteins are responsible for glycosyltransferase and transpeptidase reactions that lead to cross-linking of D-alanine and D-aspartic acid in bacterial cell walls.Inhibition of this protein leads to upregulation of autolytic enzymes and inhibition of cell wall synthesis. Meropenem is bactericidal and kills off the bacteria that it affects.

References
PMID 29126136, PMID 31424895, PMID 33125081